Pathway: terpenoid biosynthesis
Organism: Picea sitchensis (Sitka spruce) (Pinus sitchensis)

Class: Secondary metabolite biosynthesis

Member: Bifunctional levopimaradiene synthase, chloroplastic, gene TPS-LAS, UniProt F2XFB2, EC 4.2.3.18, 4.2.3.32
  (+)-copalyl diphosphate = abieta-8(14),12-diene + diphosphate [RHEA:25548] PMID:21385377
  (+)-copalyl diphosphate = abieta-7,13-diene + diphosphate [RHEA:13873] PMID:21385377
  Cofactors: Mg(2+), Mn(2+)
  Location: Plastid, chloroplast
  Evidence for the pathway: experimental (PMID:16415217)
Member: (-)-limonene synthase, chloroplastic, gene TPS-Lim, UniProt Q20HU7, EC 4.2.3.16
  (2E)-geranyl diphosphate => (4S)-limonene + diphosphate [RHEA:12869] PMID:16415217
  Cofactors: Mg(2+), Mn(2+)
  Location: Plastid, chloroplast
  Function: Monoterpene synthase (mono-TPS) involved in the biosynthesis of monoterpene natural products (PubMed:16415217). Catalyzes the conversion of (2E)-geranyl diphosphate (GPP) into (-)-limonene (PubMed:16415217). Not able to use geranylgeranyl pyrophosphate (GGPP) and farnesyl pyrophosphate (FPP) as substrates (PubMed:16415217).
  Evidence for the pathway: experimental (PMID:16415217)
Member: Delta-selinene-like synthase, chloroplastic, gene TPS-Sell, UniProt Q20HU6, EC 4.2.3.76
  (2E,6E)-farnesyl diphosphate = (+)-delta-selinene + diphosphate [RHEA:30423]
  Cofactors: Mg(2+), Mn(2+)
  Location: Plastid, chloroplast
  Evidence for the pathway: curator inference (PMID:16415217)
